Pathway figure: Linear ubiquitination and NFKB activation
Paper: Linear Ubiquitin Chains: Cellular Functions and Strategies for Detection and Quantification. Gunnar Dittmar, et al. Front Chem. 2019;7:915. PMC6966713, F5
Automatic matches of the figure's words to Homo sapiens gene names (unchecked): TNF, TLR4, TRADD, MYD88, TRAF2, TRAF5, IRAK2, IRAK4, IRAK1, TRAF6, SHARPIN, NOD2, RIPK2, XIAP, RIPK1

Caption: Linear ubiquitination and NF-κB activation. Formation of linear ubiquitin chains is implicated in NF-κB activation induced by different pathways, for example via TNF or IL-1 receptors, Toll-like receptors or NOD2 receptors. All these pathways involve the formation of signaling complexes to which LUBAC is recruited via K63-linked ubiquitin. K63-linked polyubiquitin is generated by cIAP1/2 at the TNFR complex and by TRAF6 at the IL-1R and at TLRs. LUBAC then assembles M1-linked ubiquitin on K63-ubiquitinated NEMO (and other substrates within the pathway). Oligomerization of NEMO activates the associated kinases IKKα and IKKβ, required for NF-κB activation.
